L 748706
Rattus norvegicus, Comparative Toxicogenomics Database, MeSH C505055

L 748706 results in decreased activity of protein:
- Ptgs2 (PMID 15878914)

Interactions in context:
- Piroxicam promotes the reaction [L 748706 results in decreased activity of PTGS2 protein] (PMID 15878914)
